EC 2.7.6.3: 2-amino-4-hydroxy-6-hydroxymethyldihydropteridine diphosphokinase (BRENDA) (part 1 of 2)
Reaction: ATP + 6-hydroxymethyl-7,8-dihydropterin = AMP + 6-hydroxymethyl-7,8-dihydropterin diphosphate
Class: Transferases > Transferring phosphorus-containing groups > Diphosphotransferases
Synonyms: 2-amino-4-hydroxy-6-hydroxymethyldihydropteridine diphosphokinase, 2-amino-4-hydroxy-6-hydroxymethyldihydropteridine pyrophosphokinase, 2-amino-4-hydroxy-6-hydroxymethyldihydropteridine pyrophosphokinase/dihydropteroate synthase, 6-hydroxy-7,8-dihydropterin pyrophosphokinase, 6-hydroxymethyl-7,8-dihydropterin pyrophosphokinase, 6-hydroxymethyl-7,8-dihydropterin pyrophosphokinase (HPPK), 6-hydroxymethyl-7,8-dihydropterin pyrophosphokinase-dihydropteroate synthase, 6-hydroxymethyl-7,8-dihydropterin pyrophosphokinase/dihydropteroate synthase, 6-hydroxymethyl-7,8-dihydroxypterin pyrophosphokinase/7,8-dihydropteroate synthase, 6-hydroxymethylpterin pyrophosphokinase, 7,8-dihydro-6-hydroxymethylpterin pyrophosphokinase, 7,8-dihydropteroate-synthesizing enzyme, 7,8-dihydroxymethylpterin-pyrophosphokinase, ATP:2-amino-4-hydroxy-6-hydroxymethyl-7,8-dihydropteridine 6'-pyrophosphotransferase, cytHPPK/DHPS, dihydropterin pyrophosphokinase, FtHPPK-DHPS, H2-pteridine-CH2-OH pyrophosphokinase, H2-pteridine-CH2OH pyrophosphokinase, HPPK, HPPK-DHPS, HPPK/DHPS, HPPK/dihydropteroate synthase, hydroxymethyl-7,8-dihydropterin pyrophosphokinase/7,8-dihydropteroate synthase, hydroxymethyldihydropteridine pyrophosphokinase, hydroxymethyldihydropterin diphosphokinase/dihydropteroate synthase, hydroxymethyldihydropterin pyrophosphokinase (HPPK), hydroxymethyldihydropterin pyrophosphokinase-dihydropteroate synthase, mitHPPK/DHPS, More, PPPK, pyrophosphokinase, 2-amino-4-hydroxy-6-hydroxymethyldihydropteridine
BRENDA pathways: 6-hydroxymethyl-dihydropterin diphosphate biosynthesis
KEGG pathways: Folate biosynthesis
MetaCyc pathways: 6-hydroxymethyl-dihydropterin diphosphate biosynthesis I; 6-hydroxymethyl-dihydropterin diphosphate biosynthesis II (Methanocaldococcus); 6-hydroxymethyl-dihydropterin diphosphate biosynthesis III (Chlamydia); 6-hydroxymethyl-dihydropterin diphosphate biosynthesis IV (Plasmodium); 6-hydroxymethyl-dihydropterin diphosphate biosynthesis V (Pyrococcus); tetrahydromethanopterin biosynthesis

Volpe, F.; Ballantine, S.P.; Delves, C.J. The multifunctional folic acid synthesis fas gene of Pneumocystis carinii encodes dihydroneopterin aldolase, hydroxymethyldihydropterin pyrophosphokinase and dihydropteroate synthase (1993), Eur. J. Biochem., 216, 449-458.
Organisms: Pneumocystis carinii
Protein: multifunctional folic acid synthesis fas gene of encodes dihydroneopterin aldolase, hydroxymethyldihydropterin pyrophosphokinase and dihydropteroate synthase
Molecular weight: 69000 Da (calculation from multifunctional folic acid synthesis fas gene that encodes dihydroneopterin aldolase, hydroxymethyldihydropterin pyrophosphokinase and dihydropteroate synthase)
Cloning: multifunctional folic acid synthesis fas gene that encodes dihydroneopterin aldolase, hydroxymethyldihydropterin pyrophosphokinase and dihydropteroate synthase, in cultured Spodoptera frugiperda SF9 insect cells

Richey, D.P.; Brown, G.M. The biosynthesis of folic acid. IX. Purification and properties of the enzymes required for the formation of dihydropteroic acid (1969), J. Biol. Chem., 244, 1582-1592.
Organisms: Escherichia coli
Substrates and products: ATP + 2-amino-4-hydroxy-6-hydroxymethyl-7,8-dihydropteridine -> AMP + 2-amino-7,8-dihydro-4-hydroxy-6-(diphosphooxymethyl)pteridine
Metals and ions: Mg2+ (required)
KM: 0.015 mM for ATP (pH 8.6, 37°C); 0.015 mM for 2-amino-4-hydroxy-6-hydroxymethyldihydropteridine (pH 8.6, 37°C)

Walter, R.D.; Königk, E. Biosynthesis of folic acid compounds in plasmodia. Purification and properties of the 7,8-dihydropteroate-synthesizing enzyme from Plasmodium chabaudi (1974), Hoppe-Seyler's Z. Physiol. Chem., 355, 431-437.
Organisms: Plasmodium chabaudi
Substrates and products: ATP + 2-amino-4-hydroxy-6-hydroxymethyl-7,8-dihydropteridine -> AMP + 2-amino-7,8-dihydro-4-hydroxy-6-(diphosphooxymethyl)pteridine
Inhibitors (-): 2-Amino-4-hydroxy-6-carboxydihydropteridine (competitive with 2-amino-4-hydroxy-6-hydroxymethyldihydropteridine)
Ki: 0.043 mM for 2-Amino-4-hydroxy-6-carboxydihydropteridine (pH 8.5, 37°C)
KM: 0.01 mM for 2-amino-4-hydroxy-6-hydroxymethyldihydropteridine (pH 8.5, 37°C); 0.011 mM for ATP (pH 8.5, 37°C)
Molecular weight: 190000 Da (gel filtration)
pH optimum: 8.7
Purification: partial
Names used: 7,8-dihydropteroate-synthesizing enzyme (it is not possible to distinguish, whether the enzyme exists as an enzyme complex of 6-hydroxymethyl-7,8-dihydroxypterin pyrophosphokinase and 7,8-dihydropteroate synthase or whether both reactions are catalyzed by a single enzyme)

Walter, R.D.; Königk, E. 7,8-Dihydropteroate-synthesizing enzyme from Plasmodium chabaudi (1980), Methods Enzymol., 66, 564-570.
Organisms: Plasmodium chabaudi
Substrates and products: ATP + 2-amino-4-hydroxy-6-hydroxymethyl-7,8-dihydropteridine -> AMP + 2-amino-7,8-dihydro-4-hydroxy-6-(diphosphooxymethyl)pteridine
KM: 0.01 mM for 2-amino-4-hydroxy-6-hydroxymethyldihydropteridine; 0.011 mM for ATP
Molecular weight: 190000 Da (gel filtration)
pH optimum: 8.5-9 (Tris buffer)
Names used: 7,8-dihydropteroate-synthesizing enzyme (it is not possible to distinguish, whether the enzyme exists as an enzyme complex of 6-hydroxymethyl-7,8-dihydroxypterin pyrophosphokinase and 7,8-dihydropteroate synthase or whether both reactions are catalyzed by a single enzyme)

Talarico, T.L.; Dev, I.K.; Dallas, W.S.; Ferone, R.; Ray, P.H. Purification and partial characterization of 7,8-dihydro-6-hydroxymethylpterin-pyrophosphokinase and 7,8-dihydropteroate synthase from Escherichia coli MC4100 (1991), J. Bacteriol., 173, 7029-7032.
Organisms: Escherichia coli
Protein: MC4100
Natural substrates and products: ATP + 6-hydroxymethyl-7,8-dihydropteridine -> AMP + 6-hydroxymethyl-7,8-dihydropteridine diphosphate
KM: 0.0016 mM for 6-hydroxymethyl-7,8-dihydropteridine (pH 8.0, 37°C); 0.017 mM for ATP (pH 8.0, 37°C)
Specific activity: 2.1 µmol/min/mg
Localisation: soluble
Subunits: monomer (1 * 25000, SDS-PAGE)
Molecular weight: 25000 Da (gel filtration)

Mouillon, J.M.; Ravanel, S.; Douce, R.; Rebeille, F. Folate synthesis in higher-plant mitochondria: coupling between the dihydropterin pyrophosphokinase and the dihydropteroate synthase activities (2002), Biochem. J., 363, 313-319.
Organisms: Pisum sativum
Substrates and products: ATP + 6-hydroxymethyl-7,8-dihydropteridine -> AMP + 6-hydroxymethyl-7,8-dihydropteridine diphosphate (ordered bi bi mechanism where ATP binds first and 6-hydroxymethyl-7,8-dihydropterin diphosphate is released last)
Inhibitors (-): 6-hydroxymethyl-7,8-dihydropterin diphosphate (competitive inhibitor of ATP, mixed type inhibitor of 6-hydroxymethyl-7,8-dihydropteridine); AMP (poor inhibitor)
Ki: 0.005 mM for 6-hydroxymethyl-7,8-dihydropterin diphosphate (versus ATP); 0.013 mM for 6-hydroxymethyl-7,8-dihydropterin diphosphate (versus 6-hydroxymethyl-7,8-dihydropteridine); 0.4 mM for AMP (versus 6-hydroxymethyl-7,8-dihydropteridine); 0.7 mM for AMP (versus ATP)
KM: 0.001 mM for 6-hydroxymethyl-7,8-dihydropteridine (bifunctional enzyme 6-hydroxymethyl-7,8-dihydroxypterin pyrophosphokinase/7,8-dihydropteroate synthase); 0.002 mM for 6-hydroxymethyl-7,8-dihydropteridine (recombinant bifunctional enzyme 6-hydroxymethyl-7,8-dihydroxypterin pyrophosphokinase/7,8-dihydropteroate synthase expressed in Escherichia coli); 0.07 mM for ATP (bifunctional enzyme 6-hydroxymethyl-7,8-dihydroxypterin pyrophosphokinase/7,8-dihydropteroate synthase from Pisum sativum and recombinant enzyme expressed in Escherichia coli)
Subunits: the bifunctional protein 6-hydroxymethyl-7,8-dihydroxypterin pyrophosphokinase/7,8-dihydropteroate synthase is involved in tetrahydrofolate synthesis
Cloning: bifunctional protein 6-hydroxymethyl-7,8-dihydroxypterin pyrophosphokinase/7,8-dihydropteroate synthase is involved in tetrahydrofolate expressed in Escherichia coli
Purification: recombinant bifunctional protein 6-hydroxymethyl-7,8-dihydroxypterin pyrophosphokinase/7,8-dihydropteroate synthase is involved in tetrahydrofolate
Names used: 6-hydroxymethyl-7,8-dihydroxypterin pyrophosphokinase/7,8-dihydropteroate synthase (bifunctional protein involved in tetrahydrofolate synthesis); HPPK/DHPS

Bock, L.; Bartels, R. New method for the purification of 7,8-dihydro-6-hydroxymethylpterin pyrophosphokinase (E.C. 2.7.6.3) from Escherichia coli (1983), J. Chromatogr., 26, 206-209.
Organisms: Escherichia coli
Substrates and products: ATP + 6-hydroxymethyl-7,8-dihydropteridine -> AMP + 6-hydroxymethyl-7,8-dihydropteridine diphosphate
pI: 4.55-4.65 (isoelectric focusing)

Bermingham, A.; Bottomley, J.R.; Primrose, W.U.; Derrick, J.P. Equilibrium and kinetic studies of substrate binding to 6-hydroxymethyl-7,8-dihydropterin pyrophosphokinase from Escherichia coli (2000), J. Biol. Chem., 275, 17962-17967.
Organisms: Escherichia coli
Protein: folK (P26281)
Natural substrates and products: ATP + 6-hydroxymethyl-7,8-dihydropteridine -> AMP + 6-hydroxymethyl-7,8-dihydropteridine diphosphate (the product 6-hydroxymethyl-7,8-dihydropterin diphosphate is an intermediate in the pathway for folic acid biosynthesis)
Substrates and products: ATP + 6-hydroxymethyl-7,8-dihydropteridine -> AMP + 6-hydroxymethyl-7,8-dihydropteridine diphosphate (enzyme binds ATP first, followed by 2-amino-4-hydroxy-6-hydroxymethyl-7,8-dihydropteridine); binding affinity for GTP and GMP, 75fold weaker than for ATP
Inhibitors (-): alpha,beta-methyleneadenosine triphosphate (competitive with respect to ATP)
Ki: 0.00031 mM for alpha,beta-methyleneadenosine triphosphate

Ballantine, S.P.; Volpe, F.; Delves, C.J. The hydroxymethyldihydropterin pyrophosphokinase domain of the multifunctional folic acid synthesis Fas protein of Pneumocystis carinii expressed as an independent enzyme in Escherichia coli: refolding and characterization of the recombinant enzyme (1994), Protein Expr. Purif., 5, 371-378.
Organisms: Escherichia coli, Pneumocystis carinii
Substrates and products: ATP + 2-amino-4-hydroxy-6-hydroxymethyl-7,8-dihydropteridine -> AMP + 2-amino-7,8-dihydro-4-hydroxy-6-(diphosphooxymethyl)pteridine [Escherichia coli]; ATP + 6-hydroxymethyl-7,8-dihydropteridine -> AMP + 6-hydroxymethyl-7,8-dihydropteridine diphosphate [Pneumocystis carinii]; dATP + 2-amino-4-hydroxy-6-hydroxymethyl-7,8-dihydropteridine -> dAMP + 2-amino-7,8-dihydro-4-hydroxy-6-(diphosphooxymethyl)pteridine [Escherichia coli]
Metals and ions: Co2+ (less effective than Mn2+ or Mg2+ in activation) [Escherichia coli]; Mg2+ (required, optimal activity at 4 mM) [Escherichia coli]; Mn2+ (can replace Mg2+ with a 10 mM optimum) [Escherichia coli]
KM: 0.0036 mM for 6-hydroxymethyl-7,8-dihydropteridine (pH 8.2, 50 mM Tris buffer) [Pneumocystis carinii]; 0.015 mM for ATP [Escherichia coli]; 0.015 mM for 2-amino-4-hydroxy-6-hydroxymethyldihydropteridine [Escherichia coli]
Subunits: 6-hydroxymethyl-7,8-dihydropterin pyrophosphokinase domain of the multifunctional folic acid synthesis enzyme [Pneumocystis carinii]
Molecular weight: 150000 Da (gel filtration) [Escherichia coli]
pH optimum: 8 [Pneumocystis carinii]; 8.5 [Escherichia coli]
pH range: 7.5-10.8 (active between pH 7.5 and pH 10.8) [Escherichia coli]
pI: 9.1 (isoelectric focusing) [Pneumocystis carinii]
Thermal stability: 100 °C (60 min, 75% loss of activity) [Escherichia coli]
Storage: -20°C, enzyme loses activity over a period of months [Escherichia coli]
Cloning: the hydroxymethyldihydropterin pyrophosphokinase domain of the multifunctional folic acid synthesis Fas protein expressed as an independent enzyme in Escherichia coli, high level expression in inclusion bodies using an inducible tac promoter expression system [Pneumocystis carinii]
Names used: 6-hydroxymethyl-7,8-dihydropterin pyrophosphokinase domain of the multifunctional folic acid synthesis enzyme [Pneumocystis carinii]

Li, Y.; Gong, Y.; Shi, G.; Blaszczyk, J.; Ji, X.; Yan, H. Chemical transformation is not rate-limiting in the reaction catalyzed by Escherichia coli 6-hydroxymethyl-7,8-dihydropterin pyrophosphokinase (2002), Biochemistry, 41, 8777-8783.
Organisms: Escherichia coli
Substrates and products: ATP + 6-hydroxymethyl-7,8-dihydropteridine -> AMP + 6-hydroxymethyl-7,8-dihydropteridine diphosphate
Metals and ions: Mg2+ (required for binding of nucleotides and for the binding of 6-hydroxymethyl-7,8-dihydropteridine)
Application: medicine (because the enzyme is essential for microorganisms but is absent from human and animals, the enzyme is an excellent target for developing antimicrobial agent)

Li, Y.; Wu, Y.; Blaszczyk, J.; Ji, X.; Yan, H. Catalytic roles of arginine residues 82 and 92 of Escherichia coli 6-hydroxymethyl-7,8-dihydropterin pyrophosphokinase: site-directed mutagenesis and biochemical studies (2003), Biochemistry, 42, 1581-1588.
Organisms: Escherichia coli
Substrates and products: ATP + 6-hydroxymethyl-7,8-dihydropteridine -> AMP + 6-hydroxymethyl-7,8-dihydropteridine diphosphate
Variants: R82A (mutation causes a decrease in the rate constant for the chemical step by a factor of 380, no significant change in the binding energy or kinetics of either substrate); R92A (mutation causes a decrease in the rate constant for the chemical step by a factor of 35000. The mutation causes no significant change in the binding energy or binding kinetics of MgATP2-. It does not cause a significant change in the binding energy of 6-hydroxymethyl-7,8-dihydropterin either but causes a decrease in the association rate constant for the binding of 6-hydroxymethyl-7,8-dihydropterin by a factor of 1.4 and a decrease in the dissociation rate constant by a factor of 10)

Hennig, M.; Dale, G.E.; D'Arcy, A.; Danel, F.; Fischer, S.; Gray, C.P.; Jolidon, S.; Muller, F.; Page, M.G.; Pattison, P.; Oefner, C. The structure and function of the 6-hydroxymethyl-7,8-dihydropterin pyrophosphokinase from Haemophilus influenzae (1999), J. Mol. Biol., 287, 211-219.
Organisms: Haemophilus influenzae
Protein: Brookhaven Protein Data Bank: 1cbk
Substrates and products: ATP + 6-hydroxymethyl-7,8-dihydropteridine -> AMP + 6-hydroxymethyl-7,8-dihydropteridine diphosphate
Subunits: monomer (1 * 18299, calculation from nucleotide sequence)
Molecular weight: 18299 Da (1 * 18299, calculation from nucleotide sequence); 20000 Da (gel filtration, equilibrium sedimentation, quasi-elastic light scattering)
Crystal structure: a complex of the purified protein with a substrate analog is crystallized and its structure is solved by multiple anomalous dispersion using phase information obtained from a single crystal of selenomethionine-labeled protein
Cloning: expression in Escherichia coli

Garcon, A.; Bermingham, A.; Lian, L.Y.; Derrick, J.P. Kinetic and structural characterization of a product complex of 6-hydroxymethyl-7,8-dihydropterin pyrophosphokinase from Escherichia coli (2004), Biochem. J., 380, 867-873.
Organisms: Escherichia coli
Protein: folK (P26281)
Natural substrates and products: ATP + 2-amino-4-hydroxy-6-hydroxymethyl-7,8-dihydropteridine -> AMP + 2-amino-7,8-dihydro-4-hydroxy-6-(diphosphooxymethyl)pteridine (key step in biosynthesis of folic acid)
Substrates and products: ATP + 2-amino-4-hydroxy-6-hydroxymethyl-7,8-dihydropteridine -> AMP + 2-amino-7,8-dihydro-4-hydroxy-6-(diphosphooxymethyl)pteridine (ATP binding is followed by binding of 2-amino-4-hydroxy-6-hydroxymethyl-7,8-dihydropteridine)
Names used: 6-hydroxymethyl-7,8-dihydropterin pyrophosphokinase; HPPK

Blaszczyk, J.; Li, Y.; Shi, G.; Yan, H.; Ji, X. Dynamic roles of arginine residues 82 and 92 of Escherichia coli 6-hydroxymethyl-7,8-dihydropterin pyrophosphokinase: crystallographic studies (2003), Biochemistry, 42, 1573-1580.
Organisms: Escherichia coli
Protein: folK (P26281)
Crystal structure: hanging-drop vapor-diffusion method. At 0.89-A resolution, two distinct conformations are observed for each of the two residues in the crystal structure of the wild-type enzyme in complex with two 6-hydroxymethyl-7,8-dihydropterin variants, two Mg2+ ions, and an ATP analogue. 1. Complex of wild-type enzyme with 6-hydroxymethylpterin, 6-carboxypterin and alpha,beta-methyleneadenosine 5'-triphosphate, 2. complex of mutant enzyme R82A with 6-hydroxymethyl-7,8-dihydropterin and alpha,beta-methyleneadenosine 5'-triphosphate, 3. complex of mutant enzyme R92A with 6-hydroxymethyl-7,8-dihydropterin and alpha,beta-methyleneadenosine 5'-triphosphate, 4. matant apoenzyme of R82A, 5. mutant apoenzyme of R92A, 6. mutant enzyme R92A in complex with Mg2+
Names used: 6-hydroxymethyl-7,8-dihydropterin pyrophosphokinase; HPPK

Blaszczyk, J.; Li, Y.; Wu, Y.; Shi, G.; Ji, X.; Yan, H. Essential roles of a dynamic loop in the catalysis of 6-hydroxymethyl-7,8-dihydropterin pyrophosphokinase (2004), Biochemistry, 43, 1469-1477.
Organisms: Escherichia coli
Protein: folK (P26281)
Substrates and products: ATP + 6-hydroxymethyl-7,8-dihydropteridine -> AMP + 6-hydroxymethyl-7,8-dihydropteridine diphosphate (ordered bi-bi mechanism with ATP as the first substrate)
Variants: V83Gdel84-89 (the deletion mutation does not have significant effects on the dissociation constants or the rate constants for the binding of the first substrate MgATP2- or its analogues. The dissociation constant of 6-hydroxymethyl-7,8-dihydropterin for the mutant increases by a factor of about 100, which is due to a large increase in the dissociation rate constant. The deletion mutation causes a shift of the rate-limiting step in the reaction and a decrease in the rate constant for the chemical step by a factor of 110000. The crystal structures reveal that the deletion mutation does not affect protein folding, but the catalytic center of the mutant is not fully assembled even upon the formation of the ternary complex and is not properly sealed. Loop 3 is dispensable for the folding of the protein and the binding of the first substrate MgATP2-, but is required for the assembling and sealing of the active center. The loop plays an important role in the stabilization of the ternary complex and is critical for catalysis)
Crystal structure: V83Gdel84-89 and its complex with alpha,beta--methyleneadenosine triphosphate and 6-hydroxymethyl-7,8-dihydropterin are crystallized at 19°C using the hanging-drop vapor-diffusion technique
Purification: HPPK-GST fusion proteins
Names used: 6-hydroxymethyl-7,8-dihydropterin pyrophosphokinase

Li, Y.; Blaszczyk, J.; Wu, Y.; Shi, G.; Ji, X.; Yan, H. Is the critical role of loop 3 of Escherichia coli 6-hydroxymethyl-7,8-dihydropterin pyrophosphokinase in catalysis due to loop-3 residues arginine-84 and tryptophan-89? Site-directed mutagenesis, biochemical, and crystallographic studies (2005), Biochemistry, 44, 8590-8599.
Organisms: Escherichia coli
Protein: folK (P26281)
Substrates and products: ATP + 6-hydroxymethyl-7,8-dihydropteridine -> AMP + 7,8-dihydro-6-(diphosphooxymethyl)pteridine
Variants: R84A (little changes in the dissociation constants and kinetic constants of the HPPK-catalyzed reaction); W89A (mutation increases the Kd for the binding of MgATP2- by a factor of 3, whereas the Kd for 6-hydroxymethyl-7,8-dihydropterin increases by a factor of 6, which is due to the increase in the dissociation rate constant. The mutation decreases the rate constant for the chemical step of the forward reaction by a factor of 15 and the rate constant for the chemical step of the reverse reaction by a factor of 25. The crystal structures of W89A show that W89A has different conformations in loops 2 and 3, but the critical catalytic residues are positioned for catalysis)
Crystal structure: apo W89A and its ternary complex with Mg-alpha,beta-methyleneadenosine triphosphate and 6-hydroxymethyl-7,8-dihydropterin are crystallized at 19°C using the hanging-drop vapor-diffusion technique. The structure of the ternary complex is determined at 1.25 A resolution
Purification: HPPK-glutathione S-transferase fusion proteins
Names used: 6-hydroxymethyl-7,8-dihydropterin pyrophosphokinase; HPPK

Yang, R.; Lee, M.C.; Yan, H.; Duan, Y. Loop conformation and dynamics of the Escherichia coli HPPK apo-enzyme and its binary complex with MgATP (2005), Biophys. J., 89, 95-106.
Organisms: Escherichia coli
Protein: folK (P26281)

Lawrence, M.C.; Iliades, P.; Fernley, R.T.; Berglez, J.; Pilling, P.A.; Macreadie, I.G. The three-dimensional structure of the bifunctional 6-hydroxymethyl-7,8-dihydropterin pyrophosphokinase/dihydropteroate synthase of Saccharomyces cerevisiae (2005), J. Mol. Biol., 348, 655-670.
Organisms: Saccharomyces cerevisiae
Crystal structure: crystallization of a complex of the purified bifunctional polypeptide with a pterin monophosphate substrate analogue, structure solved by molecular replacement and refined to 2.3 A resolution. Three-dimensional structure in complex with the oxidized substrate analogue 6-hydroxy-methyl-pterin monophosphate reveals how the HPPK and DHPS functional domains associate at both the ternary and quaternary levels
Cloning: expression of the bifunctional 6-hydroxymethyl-7,8-dihydropterin diphosphokinase/dihydropteroate synthase in Escherichia coli
Names used: 6-hydroxymethyl-7,8-dihydropterin pyrophosphokinase/dihydropteroate synthase (bifunctional enzyme); HPPK/DHPS (bifunctional enzyme)

Kasekarn, W.; Sirawaraporn, R.; Chahomchuen, T.; Cowman, A.F.; Sirawaraporn, W. Molecular characterization of bifunctional hydroxymethyldihydropterin pyrophosphokinase-dihydropteroate synthase from Plasmodium falciparum (2004), Mol. Biochem. Parasitol., 137, 43-53.
Organisms: Plasmodium falciparum
Metals and ions: KCl (activation at 0.4 M, inhibition at higher concentration); Mg2+ (required); NaCl (activation at 0.2 M, inhibition at higher concentration)
Inhibitors (-): Guanidine-HCl (0.25 M, 50% inhibitioin); KCl (activation at 0.4 M, inhibition at higher concentration); NaCl (activation at 0.2 M, inhibition at higher concentration); sulfadoxine (competitive, moderately potent); sulfathiazole (competitive); Urea (0.9 M, 50% inhibition)
Ki: 0.011 mM for sulfadoxine
Subunits: tetramer (4 * 83000, SDS-PAGE)
Molecular weight: 83000 Da (4 * 83000, SDS-PAGE); 330000 Da (gel filtration)
pH optimum: 10
pH range: 8.5-10.5 (pH 8.5: about 40% of maximal activity, pH 10.5: about 90% of maximal activity)
Temperature optimum: 37-45 °C
Temperature range: 30-45 °C (30°C: about 40% of maximal activity, 37-45°C: optimum)
pI: 7.1 (calulation from amino acid sequence)
Thermal stability: 55 °C (complete inactivation)
Storage: -20°C or -80°C for 3 months in 20 mM Tris-HCl, pH 8.0 buffer containing 10 or 20% glycerol, no loss of activity. In buffer without glycerol, 30 and 50% of the enzyme activity are lost when stored for 6 months at -80°C and -20°C, respectively
Cloning: expression in Escherichia coli
Names used: hydroxymethyldihydropterin pyrophosphokinase-dihydropteroate synthase (bifunctional enzyme)

Joensson, M.; Swedberg, G. Hydroxymethyldihydropterin pyrophosphokinase from Plasmodium falciparum complements a folK-knockout mutant in E. coli when expressed as a separate polypeptide detached from dihydropteroate synthase (2005), Mol. Biochem. Parasitol., 140, 123-125.
Organisms: Plasmodium falciparum
Cloning: hydroxymethyldihydropterin diphosphokinase from Plasmodium falciparum complements a folK-knockout mutant in Escherichia coli when expressed as a separate polypeptide detached from dihydropteroate synthase. Hydroxymethyldihydropterin diphosphokinase part of the bifunctional protein can function by itself but that a larger part of the polypeptide is needed to ensure full functionality
Names used: HPPK/dihydropteroate synthase (HPPK part of the bifunctional protein can function by itself but a larger part of the polypeptide is needed to ensure full functionality); hydroxymethyldihydropterin diphosphokinase/dihydropteroate synthase (HPPK part of the bifunctional protein can function by itself but a larger part of the polypeptide is needed to ensure full functionality)

Fernley, R.T.; Iliades, P.; Macreadie, I. A rapid assay for dihydropteroate synthase activity suitable for identification of inhibitors (2007), Anal. Biochem., 360, 227-234.
Organisms: Saccharomyces cerevisiae
Protein: FOL1 (P53848)
Natural substrates and products: 6-hydroxymethyl-7,8-dihydropterin + ATP -> 6-hydroxymethyl-7,8-dihydropterin diphosphate + AMP (folate biosynthesis); ATP + 6-hydroxymethyl-7,8-dihydropterin -> AMP + (7,8-dihydropterin-6-yl)methyl diphosphate (step in the folate biosynthetic pathway, overview); the bifunctional HPPK-DHPS enzyme catalyzes sequential steps in the folate biosynthesis, i.e. the 6-hydroxymethylpterin pyrophosphokinase reaction and the dihydropteroate synthase, DHPS, reaction, EC 2.5.1.15
Substrates and products: ATP + 6-hydroxymethyl-7,8-dihydropterin -> AMP + (7,8-dihydropterin-6-yl)methyl diphosphate; coupled assay method development using reduction of DHPS reaction product dihydropteroate to tetrahydropteroate by excess dihydrofolate reductase with the cofactor NADPH, the oxidation of NADPH is monitored, overview
Metals and ions: Mg2+
Inhibitors (-): dapsone; sulfachloropyridazine; sulfamethoxazole
KM: kinetics, HPPK-DHPS coupled assay method, overview; 0.00039 mM for 6-hydroxymethyl-7,8-dihydropterin
pH optimum: 8.5 (assay at)
Temperature optimum: 37 °C (assay at)
Cloning: expression in Escherichia coli; expression of His6-tagged enzyme in Escherichia coli
Purification: recombinant His6-tagged enzyme from Escherichia coli by metal affinity chromatography and ion exchange chromatography, cleavage of the tag by thrombin
Names used: 6-hydroxymethylpterin pyrophosphokinase; HPPK; HPPK-DHPS

Li, G.; Felczak, K.; Shi, G.; Yan, H. Mechanism of the conformational transitions in 6-hydroxymethyl-7,8-dihydropterin pyrophosphokinase as revealed by NMR spectroscopy (2006), Biochemistry, 45, 12573-12581.
Organisms: Escherichia coli
Protein: folK (P26281)
Natural substrates and products: 6-hydroxymethyl-7,8-dihydropterin + MgATP2- -> 6-hydroxymethyl-7,8-dihydropterin diphosphate + MgAMP (biosynthesis of folate cofactors)
Names used: 6-hydroxymethyl-7,8-dihydropterin pyrophosphokinase

de Beer, T.A.; Louw, A.I.; Joubert, F. Elucidation of sulfadoxine resistance with structural models of the bifunctional Plasmodium falciparum dihydropterin pyrophosphokinase-dihydropteroate synthase (2006), Bioorg. Med. Chem., 14, 4433-4443.
Organisms: Plasmodium falciparum
Protein: Q27865
Natural substrates and products: 6-hydroxymethyl-7,8-dihydropterin + ATP -> 6-hydroxymethyl-7,8-dihydropterin diphosphate + AMP
Metals and ions: Mg2+
Names used: dihydropterin pyrophosphokinase

Storozhenko, S.; Navarrete, O.; Ravanel, S.; De Brouwer, V.; Chaerle, P.; Zhang, G.F.; Bastien, O.; Lambert, W.; Rebeille, F.; Van Der Straeten, D. Cytosolic hydroxymethyldihydropterin pyrophosphokinase/dihydropteroate synthase from Arabidopsis thaliana: a specific role in early development and stress response (2007), J. Biol. Chem., 282, 10749-10761.
Organisms: Arabidopsis thaliana
Protein: CytHPPK/DHPS (Q1ENB6)
Natural substrates and products: 6-hydroxymethyl-7,8-dihydropterin + ATP -> 6-hydroxymethyl-7,8-dihydropterin diphosphate + AMP (tetrahydrofolate biosynthesis); ATP + 6-hydroxymethyl-7,8-dihydropterin -> AMP + (7,8-dihydropterin-6-yl)methyl diphosphate (6-hydroxymethyl-7,8-dihydropterin pyrophosphokinase/7,8-dihydropteroate synthase, i.e. mitHPPK/DHPS, is a bifunctional mitochondrial enzyme, which catalyzes the first two consecutive steps of tetrahydrofolate biosynthesis, folate biosynthesis in Arabidopsis thaliana, overview)
Substrates and products: ATP + 6-hydroxymethyl-7,8-dihydropterin -> AMP + (7,8-dihydropterin-6-yl)methyl diphosphate
Cofactors: ATP
Metals and ions: Mg2+
Activators (+): expression of cytHPPK/DHPS mRNA is induced by salt stress
Localisation: chloroplast; cytosol (isozyme cytHPPK/DHPS lacking a potential transit peptide); mitochondrion; mitochondrion (mitHPPK/DHPS)
Source tissue: ubiquitous expression of isozyme mitHPPK/DHPS; seed (developing, isozyme cytHPPK/DHPS gene is exclusively expressed in developing seeds, histochemical analysis of a transgenic cytHPPK/DHPS promoter-GUS line)
Variants: construction of a T-DNA insertion mutant in the cytHPPK/DHPS gene, resulting in lower germination rates as compared with the wild-type upon application of oxidative and osmotic stress, phenotype, overview
Subunits: x * 54053, sequence calculation
Molecular weight: 54053 Da (x * 54053, sequence calculation)
pH optimum: 8 (assay at)
Temperature optimum: 30 °C (assay at)
Cloning: expression in Escherichia coli and Saccharomyces cerevisiae; isozyme cytHPPK/DHPS DNA and amino acid sequence determination and analysis, and phylogenetic analysis, transient expression of GFP-tagged isozyme cytHPPK/DHPS in the cytosol of Arabidopsis thaliana protoplasts using transfection via Agrobacterium tumefaciens strain GV3101/pMP90, functional complementation of a Saccharomyces cerevisiae mutant, that lacks the enzyme activity, by expression of isozyme cytHPPK/DHPS, expression and subcloning of N-terminally His6-tagged isozyme cytHPPK/DHPS in Escherichia coli strains DH-5alpha and BL-21AI, co-expression with GroESL chaperones
Purification: recombinant N-terminally His6-tagged isozyme cytHPPK/DHPS from Escherichia coli strains DH-5alpha and BL-21AI
Names used: 6-hydroxymethyl-7,8-dihydropterin pyrophosphokinase (HPPK); cytHPPK/DHPS; hydroxymethyl-7,8-dihydropterin pyrophosphokinase/7,8-dihydropteroate synthase; hydroxymethyldihydropterin pyrophosphokinase (HPPK); mitHPPK/DHPS

Garcon, A.; Levy, C.; Derrick, J.P. Crystal structure of the bifunctional dihydroneopterin aldolase/6-hydroxymethyl-7,8-dihydropterin pyrophosphokinase from Streptococcus pneumoniae (2006), J. Mol. Biol., 360, 644-653.
Organisms: Streptococcus pneumoniae
Natural substrates and products: 6-hydroxymethyl-7,8-dihydropterin + ATP -> 6-hydroxymethyl-7,8-dihydropterin diphosphate + AMP (biosynthesis of folic acid)
Crystal structure: hanging-drop method
Cloning: expression in Escherichia coli
Names used: 6-hydroxymethyl-7,8-dihydropterin pyrophosphokinase

Dittrich, S.; Mitchell, S.L.; Blagborough, A.M.; Wang, Q.; Wang, P.; Sims, P.F.; Hyde, J.E. An atypical orthologue of 6-pyruvoyltetrahydropterin synthase can provide the missing link in the folate biosynthesis pathway of malaria parasites (2008), Mol. Microbiol., 67, 609-618.
Organisms: Plasmodium falciparum, Toxoplasma gondii
Natural substrates and products: ATP + 6-hydroxymethyl-7,8-dihydropterin -> AMP + (7,8-dihydropterin-6-yl)methyl diphosphate (fourth step in folate biosynthesis, detailed overview) [Plasmodium falciparum, Toxoplasma gondii]
Substrates and products: ATP + 6-hydroxymethyl-7,8-dihydropterin -> AMP + (7,8-dihydropterin-6-yl)methyl diphosphate (the enzyme is absolutely specific for the substrate) [Plasmodium falciparum, Toxoplasma gondii]
Cofactors: ATP [Plasmodium falciparum, Toxoplasma gondii]
Metals and ions: Mg2+ [Plasmodium falciparum, Toxoplasma gondii]
pH optimum: 8 (assay at) [Plasmodium falciparum, Toxoplasma gondii]
Temperature optimum: 37 °C (assay at) [Plasmodium falciparum, Toxoplasma gondii]
Names used: 6-hydroxymethyl-7,8-dihydropterin pyrophosphokinase [Plasmodium falciparum, Toxoplasma gondii]; HPPK [Plasmodium falciparum, Toxoplasma gondii]; PPPK [Plasmodium falciparum, Toxoplasma gondii]

Blaszczyk, J.; Li, Y.; Cherry, S.; Alexandratos, J.; Wu, Y.; Shaw, G.; Tropea, J.E.; Waugh, D.S.; Yan, H.; Ji, X. Structure and activity of Yersinia pestis 6-hydroxymethyl-7,8-dihydropterin pyrophosphokinase as a novel target for the development of anti-plague therapeutics (2007), Acta Crystallogr. Sect. D, D63, 1169-1177.
Organisms: Yersinia pestis
Protein: Q7CKD7
Natural substrates and products: ATP + 6-hydroxymethyl-7,8-dihydropterin -> AMP + (7,8-dihydropterin-6-yl)methyl diphosphate; HPPK is a key enzyme in the folate-biosynthetic pathway and is essential for microorganisms but absent from mammals
Cofactors: ATP
Metals and ions: Mg2+ (required)
KM: kinetic mechanism and thermodynamics, overview
Subunits: homodimer (Arg79 and Gln88 may help to stabilize the homodimer. The long side chain of Arg79 in YpHPPK forms many hydrophobic interactions with Trp90 and Gln49 from the partner subunit and a weak hydrogen bond with the side chain of Gln49, which may help to stabilize the dimeric molecule)
pH optimum: 8.3 (assay at)
Crystal structure: purified recombinant HPPK in complex with 6-hydroxymethyl-7,8-dihydropterin and an ATP analogue AMPCPP, 8.0 mg/ml HPPK in 15 mM HP, 25 mM AMPCPP, 50 mM MgCl2 and 10 mM Tris-HCl, pH 8.0 s mixed with well solution containing 0.18 M ammonium acetate, 30% w/v PEG 4000, 20 mM imidazole, and 0.1 M sodium acetate, pH 4.6, 1-3 weeks, X-ray diffraction structure determination and analysis, molecular replacement
Cloning: expression of His6-tagged maltose-binding-protein fusion HPPK in Escherichia coli strain BL21(DE3)
Names used: 6-hydroxymethyl-7,8-dihydropterin pyrophosphokinase; HPPK